L-methionine biosynthesis via de novo pathway in Brucella suis (strain ATCC 23445 / NCTC 10510)

Class: Amino-acid biosynthesis

Sub-pathway: O-acetyl-L-homoserine from L-homoserine
Step 1 of 1: Homoserine O-acetyltransferase, gene metAA (BSUIS_B0486), UniProt A9WYG6, EC 2.3.1.31
  L-homoserine + acetyl-CoA = O-acetyl-L-homoserine + CoA [RHEA:13701]
  Location: Cytoplasm
  Evidence for the pathway: by sequence model
